Organism: Pseudomonas aeruginosa PAO1
Source: PAMDB

## Proteins
Uncharacterized aminotransferase yfbQ (yfbQ, PA2828)

## Metabolites
L-alanine; 2-oxoglutarate; L-glutamate; pyruvate

Pathway: alanine biosynthesis II (ALANINE-SYN2-PWY)